iSBO_1134: Transport Outer Membrane
Organism: Shigella boydii Sb227
1 reaction and 4 genes.

1. Salmochelin S4 Fe III transport via ton system extracellular
   H+ [periplasm] + Salmochelin-S4-Fe-III [extracellular space] -> H+ [cytosol] + Salmochelin-S4-Fe-III [periplasm]
   Genes: fepA [SBO_0444] and (tonB [SBO_1813] and exbD [SBO_2999] and exbB [SBO_3000])
   MetaNetX MNXR104258